MNXR119623: reaction in the MetaNetX namespace

Reaction: octulose 8-phosphate (MNXM147461) = aldehydo-octose 8-phosphate (MNXM148039) + 2 H(+) (MNXM1)
Mass and charge balanced.
EC numbers: 5.3.1

The same reaction in each source database:
- MetaCyc RXN-15791: D-glycero-D-altro-octulose 8-phosphate => aldehydo-octose 8-phosphate
- ModelSEED rxn47213: D-glycero-D-altro-octulose 8-phosphate = aldehydo-octose 8-phosphate
